# Zur regulon

Organism: Synechococcus sp. PCC 7002
Source: RegPrecise 3
Regulator type: Transcription factor
Regulation mode: repressor
Size: 7 genes in 3 operons
Method: comparative genomics reconstruction; positions are relative to the first gene's start codon

Regulated operons:
- hemB2-folE2. Site: TCGAGAATGATTATCATTTTTTA at -25 (score 5.9). Genes: hemB2 (SYNPCC7002_G0127): Porphobilinogen synthase (EC 4.2.1.24); folE2 (SYNPCC7002_G0128): GTP cyclohydrolase I (EC 3.5.4.16).
- PF07992. Site: TTGATAATAATTATCATTTTTAT at -70 (score 6.4). Genes: PF07992 (SYNPCC7002_G0132): Predicted FAD-dependent oxidoreductase, PF07992 family.
- znuA-znuB-znuC-zur. Site: ATAAGAACGATTATCATTTCAAG at -39 (score 5.5). Genes: znuA (SYNPCC7002_A2501): Zinc ABC transporter, substrate-binding protein; znuB (SYNPCC7002_A2500): Zinc ABC transporter, ATP-binding protein; znuC (SYNPCC7002_A2499): Zinc ABC transporter, permease protein; zur (SYNPCC7002_A2498): Zinc uptake transcription regulator, Fur family.

Biological process: Zinc homeostasis
Effector: Zinc ion, (Zn2+)
Regulator family: FUR
Regulator locus tag: SYNPCC7002_A2498
Regulog: Zur - Cyanobacteria
